Left side:
- (E)-butyltryptazolone: CHEBI:747687; formula C16H16N2O2, charge 0
Right side:
- (Z)-butyltryptazolone: CHEBI:747688; formula C16H16N2O2, charge 0
Status: preliminary, chemically balanced.

Literature: PMID:41429352, PMID:34099916

These participants make up RHEA:89287: (E)-butyltryptazolone = (Z)-butyltryptazolone
Comment: This reaction can occur spontaneously. No direct experimental evidence.
Specific form of: an (E)-alkyltryptazolone = an (Z)-alkyltryptazolone (RHEA:88379)
